Organism: Homo sapiens
Source: HGNC, mainclass

Members (7):
CLCF1, CNTF, CTF1, IL11, IL6, LIF, OSM

Category: Interleukin 6 type cytokine family